Participants:
- (2E,17Z)-hexacosadienoyl-CoA [(2E,17Z)-hexacosadi-2,17-enoyl-CoA(4−)]: CHEBI:232758; formula C47H78N7O17P3S, charge -4; SMILES CCCCCCCC/C=C\CCCCCCCCCCCCC/C=C/C(=O)SCCNC(=O)CCNC(=O)[C@H](O)C(C)(C)COP(=O)([O-])OP(=O)([O-])OC[C@H]1O[C@@H](n2cnc3c(N)ncnc32)[C@H](O)[C@@H]1OP(=O)([O-])[O-]
- H2O [water]: CHEBI:15377; formula H2O, charge 0; SMILES O
- (3R)-hydroxy-(17Z)-hexacosenoyl-CoA [(R,Z)-3-hydroxyhexacos-17-enoyl-CoA(4−)]: CHEBI:232757; formula C47H80N7O18P3S, charge -4; SMILES CCCCCCCC/C=C\CCCCCCCCCCCCC[C@@H](O)CC(=O)SCCNC(=O)CCNC(=O)[C@H](O)C(C)(C)COP(=O)([O-])OP(=O)([O-])OC[C@H]1O[C@@H](n2cnc3c(N)ncnc32)[C@H](O)[C@@H]1OP(=O)([O-])[O-]
Reaction SMILES (left to right): CCCCCCCC/C=C\CCCCCCCCCCCCC/C=C/C(=O)SCCNC(=O)CCNC(=O)[C@H](O)C(C)(C)COP(=O)([O-])OP(=O)([O-])OC[C@H]1O[C@@H](N2C=NC3=C2N=CN=C3N)[C@H](O)[C@@H]1OP(=O)([O-])[O-].[H]O[H]>>CCCCCCCC/C=C\CCCCCCCCCCCCC[C@@H](O)CC(=O)SCCNC(=O)CCNC(=O)[C@H](O)C(C)(C)COP(=O)([O-])OP(=O)([O-])OC[C@H]1O[C@@H](N2C=NC3=C2N=CN=C3N)[C@H](O)[C@@H]1OP(=O)([O-])[O-]
Status: approved, chemically balanced.

Enzymes curated in Swiss-Prot (3 proteins, 3 organisms):
- Homo sapiens (Human): HSD17B4, Peroxisomal multifunctional enzyme type 2 (P51659; physiological direction left-to-right; curator inference; PMID:9482850)
- Mus musculus (Mouse): Hsd17b4, Peroxisomal multifunctional enzyme type 2 (P51660; physiological direction left-to-right; by similarity)
- Rattus norvegicus (Rat): Hsd17b4, Peroxisomal multifunctional enzyme type 2 (P97852; physiological direction left-to-right; by similarity)

Literature: PMID:28784662

These participants make up RHEA:83119: (2E,17Z)-hexacosadienoyl-CoA + H2O = (3R)-hydroxy-(17Z)-hexacosenoyl-CoA
Gene Ontology function: GO:0102158 very-long-chain (3R)-3-hydroxyacyl-CoA dehydratase activity
Specific form of: a very-long-chain (3R)-3-hydroxyacyl-CoA = a very-long-chain (2E)-enoyl-CoA + H2O (RHEA:45812)
